# CSF2RB
Organism: Homo sapiens
Identifier: P32927
Protein name: Cytokine receptor common subunit beta

Regulation collected from pathway and interaction resources:
JAK2 (Tyrosine-protein kinase JAK2) acts on CSF2RB [BioGRID, HINT, HPRD, NetPath, PhosphoPoint, PhosphoSite, SPIKE, Wang; PMID 7527392, 16437163, 18692472, 7775438, 10772872, 10362354, 9257712, 9677359, 7602114, 7896837]
CSF2 (Granulocyte-macrophage colony-stimulating factor) activates CSF2RB [CellCall, CellTalkDB, DIP, DLRP, Fantom5, Guide2Pharma, HINT, HPMR, HPRD, LMPID, Lit-BM-17, Ramilowski2015, SPIKE, STRING, UniProt, Wang, connectomeDB2020, iTALK, scConnect; PMID 2645577, 2828352, 8278375, 1702217, 7957082, 18692472, 27396825, 10753826]
IL3 (Interleukin-3) activates CSF2RB [CellCall, CellTalkDB, DIP, DLRP, Fantom5, Guide2Pharma, HINT, HPMR, HPRD, KEGG, Lit-BM-17, NetPath, Ramilowski2015, SPIKE, STRING, UniProt, Wang, connectomeDB2020, iTALK, scConnect; PMID 11700046, 7957082, 18692472, 29374162, 8649415, 9278420, 93]
LYN (Tyrosine-protein kinase Lyn) activates CSF2RB [BioGRID, HPRD, NetPath, PhosphoPoint, PhosphoSite, SPIKE, Wang, iPTMnet, phosphoELM; PMID 7636265, 9973406, 11823534, 10329850, 10672044, 7722458]
IL5 (Interleukin-5) activates CSF2RB [CellCall, CellTalkDB, DIP, DLRP, Fantom5, Guide2Pharma, HINT, HPMR, InnateDB, LMPID, Lit-BM-17, NetPath, Ramilowski2015, STRING, UniProt, Wang, connectomeDB2020, iTALK, scConnect; PMID 11748263, 7957082, 1495999, 1833065]
JAK1 (Tyrosine-protein kinase JAK1) acts on CSF2RB [HPRD, NetPath, PhosphoPoint, SPIKE; PMID 11557047, 15988755, 9516124, 9720754]
PRKACA (cAMP-dependent protein kinase catalytic subunit alpha) activates CSF2RB [NCI-PID, PhosphoSite, Reactome, Wang, phosphoELM; PMID 16437163, 10477722, 10949031, 9389692]
PRKACB (cAMP-dependent protein kinase catalytic subunit beta) activates CSF2RB [NCI-PID, Wang; PMID 10477722, 10949031, 16437163, 9389692]
PRKACG (cAMP-dependent protein kinase catalytic subunit gamma) activates CSF2RB [NCI-PID, Wang; PMID 10477722, 10949031, 16437163, 9389692]
PTPN11 (Tyrosine-protein phosphatase non-receptor type 11) inhibits (majority of sources) or activates CSF2RB [HINT, HPRD, InnateDB, NetPath, Reactome, SIGNOR, SPIKE, Wang; PMID 9162089, 9973406, 9254654, 18322230]
PTPN6 (Tyrosine-protein phosphatase non-receptor type 6) inhibits CSF2RB [HINT, HPRD, NetPath, Reactome, SIGNOR, SPIKE, Wang; PMID 8246974, 9162089, 9254654, 11812650]
FES (Tyrosine-protein kinase Fes/Fps) acts on CSF2RB [HPRD, NetPath, PhosphoPoint, SPIKE, Wang; PMID 8631962, 7896837, 7682176]
FYN (Tyrosine-protein kinase Fyn) acts on CSF2RB [HPRD, InnateDB, NetPath, PhosphoPoint, SPIKE, Wang; PMID 9195918, 18322230]
HCK (Tyrosine-protein kinase HCK) acts on CSF2RB [HPRD, NetPath, PhosphoPoint, SPIKE, Wang; PMID 9195918, 11823534]
KIT (Mast/stem cell growth factor receptor Kit) acts on CSF2RB [CancerCellMap, Cui2007, HPRD, NetPath, PhosphoPoint, SPIKE, Wang; PMID 15308671, 10358045]
LCK (Tyrosine-protein kinase Lck) acts on CSF2RB [HPRD, PhosphoPoint; PMID 1638019, 7896837]
KDR (Vascular endothelial growth factor receptor 2) acts on CSF2RB [HPRD, PhosphoPoint, SPIKE, Wang; PMID 16007196]
PRKCB (Protein kinase C beta type) acts on CSF2RB [HPRD, NetPath, PhosphoPoint, SPIKE, Wang; PMID 10490850]
SOCS1 (Suppressor of cytokine signaling 1) inhibits CSF2RB [BioGRID, Wang; PMID 24086733]
SPI1 (Transcription factor PU.1) acts on CSF2RB [SPIKE; PMID 9808557]
SRC (Proto-oncogene tyrosine-protein kinase Src) acts on CSF2RB [phosphoELM; PMID 16437163]
SYK (Tyrosine-protein kinase SYK) acts on CSF2RB [HPRD, NetPath, PhosphoPoint; PMID 8666899]
Signalling regulators without a cited paper, each inhibits CSF2RB: CBL, CBLB, CBLC, SOCS2, SOCS3, SOCS4, SOCS5, SOCS7 [Wang]
Signalling regulators without a cited paper, each activates CSF2RB: CSF3 [Guide2Pharma, scConnect]; EPO [KEGG]
Signalling regulators without a cited paper, each acts on CSF2RB: PIK3CA [iPTMnet]; PRKX, PRKY [PhosphoSite, phosphoELM]
SPI1 (Transcription factor PU.1) induces transcription of CSF2RB [ARACNe-GTEx, ExTRI, PAZAR, TFactS, DoRothEA confidence D; PMID 10453008, 9808557]
FOXP3 (Forkhead box protein P3) regulates transcription of CSF2RB [HTRIdb; PMID 20554955]
Phosphorylation at Tyr466 by LYN [PhosphoSite]
Phosphorylation at Tyr468 by LYN [PhosphoSite]
Phosphorylation at Tyr593 by JAK2 [KEA; PMID 10362354, 9257712]
Phosphorylation at Ser601 by PRKACA [NCI-PID, PhosphoSite, phosphoELM; PMID 10477722, 10949031, 16437163, 9389692]; PRKX [PhosphoSite, phosphoELM]; PRKY [PhosphoSite, phosphoELM]
Dephosphorylation at Tyr628 by PTPN6 [SIGNOR; PMID 11812650, 9162089]
Phosphorylation at Tyr628 by JAK2 [KEA; PMID 10362354, 9257712, 9677359]; PTPN6 [Reactome, SIGNOR; PMID 11812650, 9162089]
Phosphorylation at Tyr822 by LYN [PhosphoSite, phosphoELM]
Phosphorylation at Tyr882 by LYN [PhosphoSite]
Binding partners, no direction known: CISH [HPRD, NetPath, SPIKE, Wang; PMID 7796808]; CSF2RA [HINT, HPRD, InnateDB, Wang; PMID 27396825, 9211889, 10572088, 18322230]; CSF2RB [HINT, HPRD, MPPI, NetPath; PMID 11207369, 16754968, 26651396, 8666948, 10753826, 10477722, 10490850, 11823534, 16556602, 19098920, 7602114, 7796808, 7896837, 9516124]; DNM2 [NetPath, Wang; PMID 16556602]; FCER1G [NetPath, SPIKE; PMID 19098920]; IL3RA [HPRD, NetPath, SPIKE, Wang; PMID 8649415]; IL5RA [HINT, HPRD, InnateDB, Lit-BM-17, NetPath, SPIKE, Wang; PMID 1495999, 9516124, 16556602, 1833065]; RACK1 [HPRD, Lit-BM-17, NetPath, SPIKE, Wang; PMID 10490850]; YWHAZ [HPRD, LMPID, NetPath, SPIKE; PMID 10477722, 8278375]

Intercellular roles and location: adhesion, cell adhesion, cell surface, extracellular, intracellular, plasma membrane, plasma membrane transmembrane, receptor, transmembrane, transmembrane predicted
NetPath pathways: Interleukin-3 (IL-3); Interleukin-5 (IL-5); Kit Receptor; Thymic stromal lymphopoietin (TSLP)